Necroptosis during myocardial ischemia/reperfusion injury (MIRI)
Myocardial Ischemia/Reperfusion Injury: Molecular Insights, Forensic Perspectives, and Therapeutic Horizons. Maria Sofia Fede, et al. Cells. 2025 Oct;14(19). PMC12523495, F6

Schematic representation of necroptosis during myocardial ischemia/reperfusion injury (MIRI). Necroptotic pathway in myocardial infarction, illustrating mixed-lineage kinase domain like protein (MLKL) phosphorylation, oligomerization, translocation to the plasma membrane, pore formation, and progression to apoptosis

Automatic matches of the figure's words to Homo sapiens gene names (unchecked): TRADD, TNF, MLKL
